Relations of Homo sapiens TMEM108 in Comparative Toxicogenomics Database, through Pathway Commons
Pathway Commons computed the links between genes from records about chemicals. Many just mean that two genes share a chemical or a treatment in the cited papers.

TMEM108 has its expression controlled by NOG [PMID 27188386].
TMEM108 is affected by 4,4'-sulfonyldiphenol [PMID 31601247]; CGP 52608 [PMID 28238834]; aldehyde [PMID 25014914]; all-trans-retinoic acid [PMID 23724009]; aristolochic acid A [PMID 33212167]; atrazine [PMID 22378314]; benzo[a]pyrene [PMID 27901495]; butanal [PMID 26079696]; dorsomorphin [PMID 27188386]; fulvestrant [PMID 31601247]; methylmercury chloride [PMID 28001369]; p-chloromercuribenzoic acid [PMID 26272509, 27188386]; pentanal [PMID 26079696]; phenylmercury acetate [PMID 26272509, 27188386]; propanal [PMID 26079696]; sunitinib [PMID 31533062]; temozolomide [PMID 31758290]; triclosan [PMID 30510588]; tunicamycin [PMID 22378314]; valproic acid [PMID 17292431, 23179753, 25064622, 25192806, 25979313, 27188386 and 2 more].
TMEM108 is in a complex with RORA.